Convergent extension and craniofacial cartilage formation enabled by dact2 Drer
Organism: Danio rerio
Type: Gene Ontology causal activity model

Activities:
1. activity of dact2 [mutant phenotype: PMID 39570288]
   is causally upstream of or within convergent extension involved in axis elongation [mutant phenotype: PMID 39570288]
2. activity of dact2 [mutant phenotype: PMID 39570288]
   is causally upstream of or within cranial skeletal system development [mutant phenotype: PMID 39570288]

Gene products: dact2